# GABA turnover
Organism: Homo sapiens
Source: scConnect, family

Members (5):
- ABAT, ALDH5A1, ALDH9A1, GAD1, GAD2